Curated chemical-gene interactions, Comparative Toxicogenomics Database
Organism: Mus musculus

Effects on cell and tissue processes:
- [[sodium arsenate results in increased abundance of Arsenic] which affects amino acid metabolic process] which affects the abundance of the compound, in Serum (PMID 37759824)

Compound: dimethylarginine (MeSH C487735)
